MNXR195052: 1-acylglycerol-3-phosphate O-acyltransferase

Reaction: (5Z,8Z,11Z,14Z)-eicosatetraenoyl-CoA + 1-hexadecanoyl-sn-glycero-3-phosphate = 1-Palmitoyl-2-arachidonyl-sn-glycerol-3-phosphate + CoA
Not balanced or not checked.
Compounds:
- (5Z,8Z,11Z,14Z)-eicosatetraenoyl-CoA (MNXM1104493; chebi:57368), C41H62N7O17P3S, charge -4, SMILES CCCCC/C=C\C/C=C\C/C=C\C/C=C\CCCC(=O)SCCNC(=O)CCNC(=O)[C@H](O)C(C)(C)COP(=O)([O-])OP(=O)([O-])OC[C@H]1O[C@@H](N2C=NC3=C2N=CN=C3N)[C@H](O)[C@@H]1OP(=O)([O-])[O-]
- 1-hexadecanoyl-sn-glycero-3-phosphate (MNXM732965; chebi:57518), C19H37O7P, charge -2, SMILES CCCCCCCCCCCCCCCC(=O)OC[C@@H](O)COP(=O)([O-])[O-]
- 1-Palmitoyl-2-arachidonyl-sn-glycerol-3-phosphate (MNXM1133059; sabiorkM:31802), C39H71O7P, charge 0, SMILES CCCCC/C=C\C/C=C\C/C=C\C/C=C\CCCCO[C@H](COC(=O)CCCCCCCCCCCCCCC)COP(=O)(O)O
- CoA (MNXM727276; chebi:57287), C21H32N7O16P3S, charge -4, SMILES CC(C)(COP(=O)([O-])OP(=O)([O-])OC[C@H]1O[C@@H](N2C=NC3=C2N=CN=C3N)[C@H](O)[C@@H]1OP(=O)([O-])[O-])[C@@H](O)C(=O)NCCC(=O)NCCS
EC numbers: 2.3.1.51 (1-acylglycerol-3-phosphate O-acyltransferase)

The same reaction in each source database:
- SABIO-RK 15646: Arachidonyl-CoA + 1-Palmitoylglycerol 3-phosphate = Coenzyme A + 1-Palmitoyl-2-arachidonyl-sn-glycerol-3-phosphate
